EC 1.14.15.4: steroid 11beta-monooxygenase (BRENDA) (part 1 of 6)
Synonyms: 11-hydroxylase, 11 beta-hydroxylase, 11-beta hydroxylase, 11-beta-hydroxylase, 11-hydroxylase, 11beta hydroxylase, 11beta-hydroxylase, ALDOS, Aldosterone synthase, Aldosterone-synthesizing enzyme, C450XIB2, CYP11B1, CYP11B2, cyp11beta, CYPXIB, CYPXIB1, CYPXIB2, CYPXIB3, cytochrome 11beta-hydroxylase, cytochrome P-45011-beta, cytochrome P450 11B1, cytochrome P450 11B2, cytochrome P45011beta, cytochrome P45011beta-hydroxylase, EC 1.14.1.6, EC 1.99.1.7, P-450(11 beta,aldo), P-450Aldo, P-450c11, P-450C18, P-450XIB1, P450 11beta-hydroxylase, P450(11 beta)-DS, P45011beta, P450C11, Steroid 11-beta-hydroxylase, steroid 11-hydroxylase, steroid 11beta-hydroxylase, steroid 11beta-monooxygenase, steroid 11beta/18-hydroxylase, Steroid 18-hydroxylase, steroid-11beta-hydroxylase
BRENDA pathways: androgen and estrogen metabolism
KEGG pathways: Steroid hormone biosynthesis
MetaCyc pathways: 11-oxyandrogens biosynthesis; glucocorticoid biosynthesis; mineralocorticoid biosynthesis

Protein in Homo sapiens: studied in [Denner 1995, Ulmschneider 2005a, Ulmschneider 2005b, Ulmschneider 2006, Lin 2006, Peters 2007, Keavney 2005, Ganapathipillai 2005, Krone 2005, Voets 2006, Mueller-Vieira 2005, Freel 2008, Zoellner 2008, Tonetto-Fernandes 2008, Atabek 2008, Nimkarn 2008, Zhao 2008, Adams 2010, Zimmer 2011, Parajes 2010, Roumen 2010, Lucas 2011, Saha 2012, Adams 2012, Vecchiola 2013]; adult Danish Caucasian Type 1 diabetic patients with diabetic nephropathy [Lajer 2006]; CYP11B1 (P15538) (cytochrome P450 11B1, mitochondrial precursor) [Kuribayashi 2005]; British hypertensive patients [Barr 2006]; Moroccan Jews [Paperna 2005]; 573 members of 105 British Caucasian families, genes CYP11B1 and CYP11B2 [Imrie 2006]; gene CYP11B1 [Simm 2007, Peter 2008, Cingoez 2007]; gene CYP11B1, a consanguineous Turkish family [Riedl 2008]; CYP11B1 (P15538), CYP11B2 (P19099) [LaSala 2009, Strushkevich 2013, van Rooyen 2018]; CYP11B2 (P19099) [Hobler 2012, Neunzig 2017]; CYP11B1 (P15538) [Akram 2019]
Natural substrates and products in Homo sapiens: 18-hydroxycorticosterone + reduced adrenal ferredoxin + O2 -> aldosterone + oxidized adrenal ferredoxin + H2O [Ulmschneider 2006, Lin 2006, Kuribayashi 2005, Barr 2006, Keavney 2005, Ganapathipillai 2005, Mueller-Vieira 2005]; 18-hydroxycorticosterone + reduced ferredoxin + O2 -> aldosterone + ferredoxin + H2O (aldosterone is one of the main effectors of the reninangiotensinaldosterone system, RAAS, regulating salt and water homeostasis and thereby also blood pressure) [Lajer 2006]; -344T/C polymorphism is associated with a clinically relevant phenotype for diabetic nephropathy such as hypertension [Lajer 2006]; 11-deoxycortisol + reduced adrenal ferredoxin + O2 -> cortisol + oxidized adrenal ferredoxin + H2O [Lin 2006, Kuribayashi 2005, Barr 2006, Keavney 2005, Ganapathipillai 2005, Mueller-Vieira 2005]; non-classical enzyme deficiency causes mild androgen excess, hirsutism, precocious adrenarche and accelerated growth in children, missense mutations are responsible for non-classical adrenal hyperplasia in children, overview [Peters 2007]; variation of 344 C/T and intron 2 in the CYP11B2 gene, encoding aldosterone synthase, is associated with CYP11B1 deficiency due to variations of gene CYP11B1 at positions 1889 and 1859 and disequiliibrium with CYP11B2, overview [Barr 2006]; genetic variation at the locus encompassing 11-beta hydroxylase and aldosterone synthase accounts for heritability in cortisol precursor 11-deoxycortisol urinary metabolite excretion, overview [Keavney 2005]; CYP11B2-CYP11B1 haplotypes associate with decreased 11beta-hydroxylase activity, overview [Ganapathipillai 2005]; 11-deoxycortisol + reduced adrenal ferredoxin + O2 -> cortisol + oxidized adrenal ferredoxin + H2O (deficiency of steroid 11-hydroxylase CYP11B1 due to mutations in the CYP11B1 gene causes congenital adrenal hyperplasia, a group of autosomal recessive disorders, overview) [Krone 2005]; enzyme deficiency is a cause for congenital adrenal hyperplasia, overview [Paperna 2005]; 11-deoxycortisol + reduced adrenal ferredoxin + O2 -> cortisol + oxidized adrenal ferredoxin + H2O (CYP11B1) [Imrie 2006, Voets 2006]; 18-hydroxycorticosterone + reduced adrenal ferredoxin + O2 -> aldosterone + oxidized adrenal ferredoxin + H2O (CYP11B2) [Imrie 2006, Voets 2006]; effects of enzyme inhibition of steroid biosynthesis and mineralcorticoid formation, overview [Mueller-Vieira 2005]; the polymorphism genotype of gene CYP11B2, encoding aldosterone synthase, affects the activity of the 11beta-hydroxylase, encoded by gene CYP11B1, overview [Freel 2008]
Natural substrates and products in Homo sapiens: 11-deoxycortisol + adrenal ferredoxin + H2O -> cortisol + reduced adrenal ferredoxin + O2 [Zoellner 2008]; the enzyme is regulated by adrenocorticotrophic hormone, ACTH [Zoellner 2008]; 11beta-hydroxylase deficiency is the second most common form of congenital adrenal hyperplasia after 21-hydroxylase deficiency, overview [Simm 2007]; 11-beta-hydroxylase deficiency, i.e. 11betaOHD is caused by CYP11B1 gene defects and leads to congenital adrenal hyperplasia associated with hypertension, overview [Riedl 2008]; enzyme deficiency leads to hypokalemia and further, when under-treated, to rhabdomyolysis, overview [Atabek 2008]; corticosterone + reduced adrenal ferredoxin + O2 -> 11-deoxycorticosterone + adrenal ferredoxin + ? [Nimkarn 2008]; cortisol + reduced adrenal ferredoxin + O2 -> 11-deoxycortisol + adrenal ferredoxin + ? (in the adrenal zona fasciculata) [Nimkarn 2008]; congenital adrenal hyperplasia due to steroid 11beta-hydroxylase deficiency is a genetic disorder of steroidogenesis, transmitted as an autosomal recessive trait. It is associated with low renin hypertension, hypokalemia, hyperandrogenemia and genital ambiguity in affected females, overview [Nimkarn 2008]; deficiency of 11beta-hydroxylase results in decreased synthesis of cortisol and glucocorticoids, and thus causes weakened depressive feedback ofACTH and increased synthesis of ACTH in pituitary, which leads to production of more cortisol precursor in zona fasciculata, enzyme regulation, overview [Zhao 2008]; enzyme is responsible for the final step of aldosterone synthesis. It requires electron transfer from the adrenodoxin/adrenodoxin reductase system to catalyze the production of aldosterone [LaSala 2009]; steroid 11beta-hydroxylase converts 11-deoxycortisol and 11-deoxycorticosterone to cortisol and corticosterone, respectively [Parajes 2010]; CYP11B2 hydroxylates 18-hydroxycorticosterone [Roumen 2010]; 11-deoxycorticosterone + reduced adrenodoxin + O2 -> corticosterone + oxidized adrenodoxin + H2O [Hobler 2012, Strushkevich 2013]; 18-hydroxycorticosterone + reduced adrenodoxin + O2 -> aldosterone + oxidized adrenodoxin + H2O [Hobler 2012]; corticosterone + reduced adrenodoxin + O2 -> 18-hydroxycorticosterone + oxidized adrenodoxin + H2O [Hobler 2012, Strushkevich 2013]; bifunctional enzyme catalyzing the biosynthesis of aldosterone by successive 11beta- and 18-hydroxylation followed by an 18-oxidation of 11-deoxycorticosterone [Hobler 2012]
Natural substrates and products in Homo sapiens: N-terminally unprocessed enzyme has 2fold more activity than the mature physiological enzyme [Adams 2012]; 11-deoxycorticosterone + 2 reduced adrenodoxin + O2 + 2 H+ -> 11beta-hydroxycorticosterone + 2 oxidized adrenodoxin + H2O [Akram 2019]; 11-deoxycortisol + 2 reduced adrenodoxin + O2 + 2 H+ -> 11beta-hydroxycortisol + 2 oxidized adrenodoxin + H2O [Akram 2019]
Substrates and products in Homo sapiens: 11-deoxycorticosterone + reduced adrenal ferredoxin + O2 -> corticosterone + oxidized adrenal ferredoxin + H2O (11beta-hydroxylation) [Denner 1995]; 11-deoxycortisol + reduced adrenal ferredoxin + O2 -> cortisol + oxidized adrenal ferredoxin + H2O (11beta-hydroxylation) [Denner 1995]; 18-hydroxycorticosterone + reduced ferredoxin + O2 -> aldosterone + ferredoxin + H2O [Lajer 2006]; 11-deoxycortisol + NADPH + O2 -> cortisol + NADP+ + H2O [Keavney 2005, Ganapathipillai 2005]; 11-deoxycortisol + reduced adrenal ferredoxin + O2 -> cortisol + oxidized adrenal ferredoxin + H2O [Krone 2005]; 11-deoxycorticosterone + adrenal ferredoxin + H2O -> corticosterone + reduced adrenal ferredoxin + O2 [Zoellner 2008]; the recombinant enzyme is capable of hydroxylating its substrates at position 11-beta [Zoellner 2008]; cortisol + reduced adrenal ferredoxin + O2 -> 11-deoxycortisol + adrenal ferredoxin + ? [Nimkarn 2008]; 11-deoxycorticosterone + reduced adrenal ferredoxin + O2 -> ? [LaSala 2009]; 11-deoxycortisol + reduced adrenal ferredoxin + O2 -> cortisol + oxidized adrenal ferredoxin + H2O (CYP11B1) [LaSala 2009]; a steroid + reduced adrenodoxin + O2 -> an 11beta-hydroxysteroid + oxidized adrenodoxin + H2O [Saha 2012]; 11-deoxycorticosterone + reduced adrenodoxin + O2 -> corticosterone + oxidized adrenodoxin + H2O (i.e. 21-hydroxyprogesterone) [Strushkevich 2013]; 11-deoxycortisol + reduced adrenodoxin + O2 -> cortisol + oxidized adrenodoxin + H2O [Strushkevich 2013]; androstendione + reduced adrenodoxin + O2 -> ? + oxidized adrenodoxin + H2O (low activity with isozyme CYP11B1) [Strushkevich 2013]; androstendione + reduced adrenodoxin + O2 -> ? + oxidized adrenodoxin + H2O (low activity with isozyme CYP11B2) [Strushkevich 2013]; aldosterone synthase shows high 11beta-hydroxylase activity toward both gluco- and mineralocorticoid formation, and additional 18-oxidase activity, substrate specificties of isozymes CYP11B2 and CYP11B1, overview. No oxidation activity of CYP11B2 with 18-hydroxycorticosterone, 11-dehydrocorticosterone, 21-hydroxypregnenolone, and poor activity with cortisol [Strushkevich 2013]; substrate specificties of isozymes CYP11B2 and CYP11B1, overview. No or poor activity of CYP11B1 with cortisol, 18-hydroxycorticosterone, 11-dehydrocorticosterone, 21-hydroxypregnenolone, and 11beta-hydroxyprogesterone [Strushkevich 2013]; progesterone + reduced adrenodoxin + O2 -> 11beta-hydroxyprogesterone + oxidized adrenodoxin + H2O (low activity with isozyme CYP11B1) [Strushkevich 2013]
Substrates and products in Homo sapiens: progesterone + reduced adrenodoxin + O2 -> 11beta-hydroxyprogesterone + oxidized adrenodoxin + H2O (low activity with isozyme CYP11B2) [Strushkevich 2013]; testosterone + reduced adrenodoxin + O2 -> 11-hydroxytestosterone + oxidized adrenodoxin + H2O (low activity with isozyme CYP11B1) [Strushkevich 2013]; testosterone + reduced adrenodoxin + O2 -> 11-hydroxytestosterone + oxidized adrenodoxin + H2O (low activity with isozyme CYP11B2) [Strushkevich 2013]; 11-deoxycortisol + oxidized adrenodoxin + H2O -> cortisol + reduced adrenodoxin + O2 [van Rooyen 2018]; deoxycorticosterone + oxidized adrenodoxin + H2O -> corticosterone + reduced adrenodoxin + O2 [van Rooyen 2018]; the enzyme also catalyzes the 18beta-hydroxylation of cortocisterone, see also EC 1.14.15.5 [Akram 2019]
Cofactors in Homo sapiens: NADPH (adrenodoxin and adrenodoxin reductase required in cell line homogenates, in living cells in absence of cofactors) [Denner 1995]; reduced adrenal ferredoxin [Ulmschneider 2006, Lin 2006, Kuribayashi 2005, Barr 2006, Keavney 2005, Ganapathipillai 2005, Krone 2005, Imrie 2006, Voets 2006, Mueller-Vieira 2005, Nimkarn 2008]; Ferredoxin [Lajer 2006]; NADPH [Keavney 2005, Ganapathipillai 2005]; Ferredoxin ([2Fe-2S] ferredoxin) [Zoellner 2008]; adrenodoxin [Saha 2012, Hobler 2012, Strushkevich 2013, Vecchiola 2013, Akram 2019]; cytochrome P450 [Akram 2019]; heme [Akram 2019]; NADPH (the enzyme uses NADPH as cofactor to catalyze the last and rate-limiting step in the synthesis of cortisol by 11beta-oxidation of 11-deoxycortisol in the zona fasciculata of the adrenal cortex) [Akram 2019]; NADPH (the enzyme requires NADPH as a cofactor) [Akram 2019]
Metals and ions in Homo sapiens: Fe2+ (heme iron) [Krone 2005]; Fe2+ (in the cytochrome P450 heme) [Akram 2019]
Activators (+) in Homo sapiens: polychlorinated biphenyl 126 induces CYP11B1 and CYP11B2 expression, 3',4'-dimethoxyflavone synergistically increases the stimulatory effects of PCB126, PCB126 has little effects on the transcription rate of both genes, but protects both RNA transcripts from degradation, mechanism of up-regulation, overview [Lin 2006]
Inhibitors (-) in Homo sapiens: clotrimazole (azole derivative, antimycotic drug, strong dose-dependent inhibition) [Denner 1995]; ketoconazole (azole derivative, antimycotic drug, strong dose-dependent inhibition) [Denner 1995]; Metyrapone (diagnostic inhibitor, strong inhibition, 0.02 mM complete inhibition) [Denner 1995]; miconazole (azole derivative, antimycotic drug, strong dose-dependent inhibition) [Denner 1995]; spironolactone (diuretic and antihypertensive drug, competitive aldosterone antagonist, slight inhibition) [Denner 1995]; 3-[(Z)-2,3-dihydro-1H-inden-1-ylidenemethyl]pyridine (50% inhibition at 0.087 mM) [Ulmschneider 2005a]; 4-[(Z)-(5-fluoro-2,3-dihydro-1H-inden-1-ylidene)methyl]pyridine (50% inhibition at 0.034 mM, selective for CYP11B1) [Ulmschneider 2005a]; 5-[(1E)-1-(5-fluoro-2,3-dihydro-1H-inden-1-ylidene)ethyl]isoquinoline (50% inhibition at 0.096 mM) [Ulmschneider 2005a]; 5-[(E)-(5-fluoro-2,3-dihydro-1H-inden-1-ylidene)methyl]isoquinoline (50% inhibition at 0.058 mM, selective for CYP11B1) [Ulmschneider 2005a]; 5-[(E)-(5-fluoro-2,3-dihydro-1H-inden-1-ylidene)methyl]pyrimidine (50% inhibition at 0.027 mM, very selective for CYP11B1) [Ulmschneider 2005a]; 5-[(Z)-(5-fluoro-2,3-dihydro-1H-inden-1-ylidene)methyl]isoquinoline (50% inhibition at 0.026 mM, selective for CYP11B1) [Ulmschneider 2005a]; fadrozole (50% inhibition at 0.001 mM) [Ulmschneider 2005a]; ketoconazole (50% inhibition at 0.081 mM) [Ulmschneider 2005a]; (5Z)-5-(1H-imidazol-5-ylmethylene)-5,6,7,8-tetrahydronaphthalene-2-carbonitrile (50% inhibition at 0.0069 mM, selective for CYP11B1) [Ulmschneider 2005b]; 5-[(Z)-2,3-dihydro-1H-inden-1-ylidenemethyl]-1H-imidazole (50% inhibition at 0.0061 mM) [Ulmschneider 2005b]; 5-[(Z)-3,4-dihydronaphthalen-1(2H)-ylidenemethyl]-1H-imidazole (50% inhibition at 0.0033 mM) [Ulmschneider 2005b]; fadrozole (50% inhibition at 0.010 mM) [Ulmschneider 2005b]; development and analysis of inhibitory potency of diverse inhibitors by superimposition of active and non-active compounds, modelling based on two pyridyl substituted acenaphthene derivatives, IC50 values of good inhibitors below 100 nM and of weak inhibitors above 300 nM, overview [Ulmschneider 2006]; 1-(1H-inden-2-yl)-1H-imidazole (CYP11B2 IC50: 448 nM, no inhibition of CYP11B1, recombinant enzymes) [Voets 2006]; 1-(3,4-dihydronaphthalen-2-yl)-1H-imidazole (CYP11B1 IC50: 639 nM, CYP11B2 IC50: 334 nM, recombinant enzymes) [Voets 2006]; 1-(6-methoxy-3,4-dihydronaphthalen-2-yl)-1H-imidazole (CYP11B1 IC50: 763 nM, CYP11B2 IC50: 411 nM, recombinant enzymes) [Voets 2006]
Inhibitors (-) in Homo sapiens: 3-(1-ethyl-3,4-dihydronaphthalen-2-yl)-pyridine (CYP11B1 IC50: 2117 nM, CYP11B2 IC50: 30 nM, recombinant enzymes) [Voets 2006]; 3-(1-methyl-3,4-dihydronaphthalen-2-yl)-pyridine (CYP11B1 IC50: 1268 nM, CYP11B2 IC50: 7 nM, recombinant enzymes) [Voets 2006]; 3-(3,4-dihydronaphthalen-2-yl)pyridine (CYP11B1 IC50: 1729 nM, CYP11B2 IC50: 7 nM, recombinant enzymes) [Voets 2006]; 3-(3-methyl-3,4-dihydronaphthalen-2-yl)pyridine (CYP11B1 IC50: 503 nM, CYP11B2 IC50: 5 nM, recombinant enzymes) [Voets 2006]; 3-(4-ethyl-3,4-dihydronaphthalen-2-yl)pyridine (CYP11B1 IC50: 1615 nM, CYP11B2 IC50: 176 nM, recombinant enzymes) [Voets 2006]; 3-(4-methyl-3,4-dihydronaphthalen-2-yl)pyridine (CYP11B1 IC50: 1291 nM, CYP11B2 IC50: 13 nM, recombinant enzymes) [Voets 2006]; 3-(6-methoxy-1H-inden-2-yl)pyridine (competitive, CYP11B1 IC50: 5684 nM, CYP11B2 IC50: 4 nM, recombinant enzymes) [Voets 2006]; 3-(6-methoxy-3,4-dihydronaphthalen-2-yl)pyridine (competitive, CYP11B1 IC50: 578 nM, CYP11B2 IC50: 2 nM, recombinant enzymes) [Voets 2006]; 3-(7-methoxy-3,4-dihydronaphthalen-2-yl)pyridine (CYP11B2 IC50: 45 nM, no inhibition of CYP11B1, recombinant enzymes) [Voets 2006]; 3-[(Z)-2-phenylvinyl]pyridine (CYP11B1 IC50: 288 nM, CYP11B2 IC50: 735 nM, no inhibition by the 3-[(E)-2-phenylvinyl]pyridine isomer, recombinant enzymes) [Voets 2006]; 4-(6-methoxy-3,4-dihydronaphthalen-2-yl)pyridine (CYP11B1 IC50: 2529 nM, CYP11B2 IC50: 2834 nM, recombinant enzymes) [Voets 2006]; 6-methoxydihydronaphthalene [Voets 2006]; atenolol (potent inhibition of CYP11B2, recombinant enzyme) [Voets 2006]; erythromycin (potent inhibition of CYP11B2, recombinant enzyme) [Voets 2006]; fadrozole (CYP11B2 IC50: 1 nM, CYP11B1 IC50: 10 nM, recombinant enzymes) [Voets 2006]; ketoconazole (CYP11B2 IC50: 81 nM, CYP11B1 IC50: 224 nM, recombinant enzymes) [Voets 2006]; ketoprofene (potent inhibition of CYP11B2, recombinant enzyme) [Voets 2006]; synthesis and evaluation of heteroaryl-substituted dihydronaphthalenes and indenes: potent and selective inhibitors of CYP11B2 for the treatment of congestive heart failure and myocardial fibrosis, ligand-protein interactions, docking and molecular dynamics studies using homology-modeled CYP11B2 structure, overview [Voets 2006]; testosterone (potent inhibition of CYP11B2, recombinant enzyme) [Voets 2006]; fadrozole (in vitro and in vivo inhibition) [Mueller-Vieira 2005]; effects of enzyme inhibition of steroid biosynthesis and mineralcorticoid formation, overview [Mueller-Vieira 2005]
Inhibitors (-) in Homo sapiens: (R)-4-(5,6,7,8-tetrahydroimidazo[1,5-a]pyridin-5-yl)benzonitrile (FAD286; FAD286, CYP11B2 inhibitor, inhibited CYP11B2 and CYP11B1 activities) [LaSala 2009]; (1R)-2-[2-[(1S)-1-(4-chlorophenyl)ethyl]-3,3-dioxido-1,2-dihydroimidazo[5,1-d][1,2,5]thiadiazin-4-yl]-1-phenylethanol [Adams 2010]; (1S)-2-[2-[(1S)-1-(4-chlorophenyl)ethyl]-3,3-dioxido-1,2-dihydroimidazo[5,1-d][1,2,5]thiadiazin-4-yl]-1-phenylethanol [Adams 2010]; 2-(4-chlorobenzyl)-4-(2-methylpropyl)-1,2-dihydroimidazo[5,1-d][1,2,5]thiadiazine 3,3-dioxide [Adams 2010]; 2-(4-fluorobenzyl)-4-(2-methylpropyl)-1,2-dihydroimidazo[5,1-d][1,2,5]thiadiazine 3,3-dioxide [Adams 2010]; 2-benzyl-4-(2-methylpropyl)-1,2-dihydroimidazo[5,1-d][1,2,5]thiadiazine 3,3-dioxide [Adams 2010]; 2-[(1R)-1-(4-chlorophenyl)ethyl]-4-(2-methylpropyl)-1,2-dihydroimidazo[5,1-d][1,2,5]thiadiazine 3,3-dioxide [Adams 2010]; 2-[(1S)-1-(4-chlorophenyl)ethyl]-4-(2-methylpropyl)-1,2-dihydroimidazo[5,1-d][1,2,5]thiadiazine 3,3-dioxide [Adams 2010]; 2-[(1S)-1-(4-chlorophenyl)ethyl]-4-(3-methoxy-2-methylpropyl)-1,2-dihydroimidazo[5,1-d][1,2,5]thiadiazine 3,3-dioxide [Adams 2010]; 2-[(1S)-1-(4-chlorophenyl)ethyl]-4-(cyclopropylmethyl)-1,2-dihydroimidazo[5,1-d][1,2,5]thiadiazine 3,3-dioxide [Adams 2010]; 2-[(1S)-1-(4-chlorophenyl)ethyl]-4-[(3-methyloxetan-3-yl)methyl]-1,2-dihydroimidazo[5,1-d][1,2,5]thiadiazine 3,3-dioxide [Adams 2010]; 2-[(1S)-1-(4-chlorophenyl)ethyl]-4-[(propan-2-yloxy)methyl]-1,2-dihydroimidazo[5,1-d][1,2,5]thiadiazine 3,3-dioxide [Adams 2010]; 3-[2-[(1S)-1-(4-chlorophenyl)ethyl]-3,3-dioxido-1,2-dihydroimidazo[5,1-d][1,2,5]thiadiazin-4-yl]-2-methylpropan-1-ol [Adams 2010]; 4-(2-methylpropyl)-2-(thiophen-2-ylmethyl)-1,2-dihydroimidazo[5,1-d][1,2,5]thiadiazine 3,3-dioxide [Adams 2010]; 4-(2-methylpropyl)-2-[4-(trifluoromethoxy)benzyl]-1,2-dihydroimidazo[5,1-d][1,2,5]thiadiazine 3,3-dioxide [Adams 2010]; 4-(2-methylpropyl)-2-[4-(trifluoromethyl)benzyl]-1,2-dihydroimidazo[5,1-d][1,2,5]thiadiazine 3,3-dioxide [Adams 2010]; 4-(7-benzyl-6-oxo-5,6,7,8-tetrahydroimidazo[1,5-a]pyrazin-5-yl)benzonitrile [Adams 2010]; FAD286 (inhibitor of 11-beta-hydroxylase CYP11B1) [Adams 2010]; fadrozole (inhibitor of CYP11B2) [Adams 2010]; a sulfonamide-imidazole scaffold is a potent inhibitor of CYP11B2, the scaffold can achieve high levels of selectivity for CYP11B2 over CYP11B1, overview. Evaluation of a lactam series of derivatives of the R-enantiomer of fadrozole, FAD286, homology modelling, overview [Adams 2010]
Inhibitors (-) in Homo sapiens: 2,3-dichloro-N-(pyridin-3-yl)benzamide (51% inhibition of CYP11B2 at 0.5 mM, no inhibition of CYP11B22) [Zimmer 2011]; 2,4,5-trifluoro-N-(pyridin-3-yl)benzamide (70% inhibition of CYP11B2 at 0.5 mM, no inhibition of CYP11B23) [Zimmer 2011]; 2-fluoro-N-(pyridin-3-yl)benzamide (34% inhibition of CYP11B2 at 0.5 mM, no inhibition of CYP11B19) [Zimmer 2011]; 3,4-difluoro-N-(pyridin-3-yl)benzamide (83% inhibition of CYP11B2 at 0.5 mM, 6% inhibition of CYP11B20) [Zimmer 2011]; 3,4-dimethoxy-N-(pyridin-3-yl)benzamide [Zimmer 2011]; 3-chloro-N-(pyridin-3-yl)benzamide (26% inhibition of CYP11B2 at 0.5 mM, no inhibition of CYP11B18) [Zimmer 2011]; 3-fluoro-N-(pyridin-3-yl)benzamide (47% inhibition of CYP11B2 at 0.5 mM, no inhibition of CYP11B17) [Zimmer 2011]; 4-bromo-N-(pyridin-3-yl)benzamide (64% inhibition of CYP11B2 at 0.5 mM, no inhibition of CYP11B9) [Zimmer 2011]; 4-chloro-N-(pyridin-3-yl)benzamide (88% inhibition of CYP11B2 at 0.5 mM, 5% inhibition of CYP11B8) [Zimmer 2011]; 4-cyano-N-(pyridin-3-yl)benzamide (81% inhibition of CYP11B2 at 0.5 mM, 9% inhibition of CYP11B15) [Zimmer 2011]; 4-fluoro-N-(pyridin-3-yl)benzamide (86% inhibition of CYP11B2 at 0.5 mM, 7% inhibition of CYP11B7) [Zimmer 2011]; 4-methoxy-N-(pyridin-3-yl)benzamide (19% inhibition of CYP11B2 at 0.5 mM, no inhibition of CYP11B10) [Zimmer 2011]; 4-methyl-N-(pyridin-3-yl)benzamide (25% inhibition of CYP11B2 at 0.5 mM, no% inhibition of CYP11B13) [Zimmer 2011]; 4-nitro-N-(pyridin-3-yl)benzamide (64% inhibition of CYP11B2 at 0.5 mM, no inhibition of CYP11B16) [Zimmer 2011]; 5-bromo-N-(pyridin-3-yl)pyridine-3-carboxamide (29% inhibition of CYP11B2 at 0.5 mM, no inhibition of CYP11B5) [Zimmer 2011]; 6-(5,8-dihydroisoquinolin-4-yl)-3,4-dihydroquinolin-2(1H)-one (94% inhibition of CYP11B2 at 0.5 mM, 91% inhibition of CYP11B1) [Zimmer 2011]; Metyrapone (79% inhibition of CYP11B2 at 0.5 mM, 94% inhibition of CYP11B2) [Zimmer 2011]; synthesis of 23 N-(pyridin-3-yl)benzamides and evaluation for their potential to inhibit steroid-11beta-hydroxylase CYP11B1 and aldosterone synthase CYP11B2, overview. N-(Pyridin-3-yl)benzamides are a highly selective class of CYP11B2 inhibitors in vitro. No or poor inhibition of both isozymes by 3i, 3j, 3l, and 3s [Zimmer 2011]; N-(pyridin-3-yl)-4-(trifluoromethoxy)benzamide [Zimmer 2011]; N-(pyridin-3-yl)-4-(trifluoromethyl)benzamide [Zimmer 2011]; N-(pyridin-3-yl)benzamide (30% inhibition of CYP11B2 at 0.5 mM, no inhibition of CYP11B6) [Zimmer 2011]
Inhibitors (-) in Homo sapiens: N-(pyridin-3-yl)biphenyl-4-carboxamide [Zimmer 2011]; N-(pyridin-3-yl)pyridine-3-carboxamide (8% inhibition of CYP11B2 at 0.5 mM, no inhibition of CYP11B3) [Zimmer 2011]; N-(pyridin-3-yl)pyridine-4-carboxamide (39% inhibition of CYP11B2 at 0.5 mM, 4% inhibition of CYP11B4) [Zimmer 2011]; 1-(3-bromobenzyl)-1H-imidazole [Roumen 2010]; 1-(3-chlorobenzyl)-1H-imidazole [Roumen 2010]; 1-(3-cyanobenzyl)-1H-imidazole [Roumen 2010]; 1-(3-fluorobenzyl)-1H-imidazole [Roumen 2010]; 1-(4-aminobenzyl)-1H-imidazole [Roumen 2010]; 1-(4-bromobenzyl)-1H-imidazole [Roumen 2010]; 1-(4-bromobenzyl)-5-phenyl-1H-imidazole [Roumen 2010]; 1-(4-chlorobenzyl)-1H-imidazole [Roumen 2010]; 1-(4-chlorobenzyl)-5-phenyl-1H-imidazole [Roumen 2010]; 1-(4-cyanobenzyl)-1H-imidazole [Roumen 2010]; 1-(4-cyanobenzyl)-5-(2-fluorophenyl)-1H-imidazole [Roumen 2010]; 1-(4-cyanobenzyl)-5-(2-methylphenyl)-1H-imidazole [Roumen 2010]; 1-(4-cyanobenzyl)-5-(3-fluorophenyl)-1H-imidazole [Roumen 2010]; 1-(4-cyanobenzyl)-5-(3-methylphenyl)-1H-imidazole [Roumen 2010]; 1-(4-cyanobenzyl)-5-(4-fluorophenyl)-1H-imidazole [Roumen 2010]; 1-(4-cyanobenzyl)-5-(4-methylphenyl)-1H-imidazole [Roumen 2010]; 1-(4-cyanobenzyl)-5-(4-pyridyl)-1H-imidazole [Roumen 2010]; 1-(4-cyanobenzyl)-5-(methyl carboxylate)-1H-imidazole [Roumen 2010]; 1-(4-cyanobenzyl)-5-(methylene-acetate)-1H-imidazole [Roumen 2010]; 1-(4-cyanobenzyl)-5-bromo-1H-imidazole [Roumen 2010]; 1-(4-cyanobenzyl)-5-formyl-1H-imidazole [Roumen 2010]; 1-(4-cyanobenzyl)-5-hydroxymethyl-1H-imidazole [Roumen 2010]; 1-(4-cyanobenzyl)-5-methyl-1H-imidazole [Roumen 2010]; 1-(4-cyanobenzyl)-5-phenyl-1H-imidazole [Roumen 2010]; 1-(4-fluorobenzyl)-1H-imidazole [Roumen 2010]; 1-(4-fluorobenzyl)-5-phenyl-1H-imidazole [Roumen 2010]; 1-(4-methoxybenzyl)-5-phenyl-1H-imidazole [Roumen 2010]; 1-benzyl-5-phenyl-1H-imidazole [Roumen 2010]; 3-(1-benzyl-1H-imidazol-5-yl)-1-propanol [Roumen 2010]; 3-(1H-imidazol-1-ylmethyl)aniline [Roumen 2010]; 3-[1-(4-bromobenzyl)-1H-imidazol-5-yl]-1-propanol [Roumen 2010]; 3-[1-(4-chlorobenzyl)-1H-imidazol-5-yl]-1-propanol [Roumen 2010]; 3-[1-(4-cyanobenzyl)-1H-imidazol-5-yl]-1-propanol [Roumen 2010]; 3-[1-(4-fluorobenzyl)-1H-imidazol-5-yl]-1-propanol [Roumen 2010]; 3-[1-(4-methoxybenzyl)-1H-imidazol-5-yl]-1-propanol [Roumen 2010]; 4-((5-phenyl-1H-imidazol-1-yl)methyl)benzonitrile [Roumen 2010]; methyl 3-(1-benzyl-1H-imidazol-5-yl)-propanoate [Roumen 2010]; methyl 3-[1-(4-bromobenzyl)-1H-imidazol-5-yl]-propanoate [Roumen 2010]

References:
[Denner 1995] Denner, K.; Vogel, R.; Schmalix, W.; Doehmer, J.; Bernhardt, R. Cloning and stable expression of the human mitochondrial cytochrome P45011B1 cDNA in V79 Chinese hamster cells and their application for testing of potential inhibitors (1995), Pharmacogenetics, 5, 89-96.
[Ulmschneider 2005a] Ulmschneider, S.; Muller-Vieira, U.; Klein, C.D.; Antes, I.; Lengauer, T.; Hartmann, R.W. Synthesis and evaluation of (pyridylmethylene)tetrahydronaphthalenes/-indanes and structurally modified derivatives: potent and selective inhibitors of aldosterone synthase (2005), J. Med. Chem., 48, 1563-1575.
[Ulmschneider 2005b] Ulmschneider, S.; Muller-Vieira, U.; Mitrenga, M.; Hartmann, R.W.; Oberwinkler-Marchais, S.; Klein, C.D.; Bureik, M.; Bernhardt, R.; Antes, I.; Lengauer, T. Synthesis and evaluation of imidazolylmethylenetetrahydronaphthalenes and imidazolylmethyleneindanes: potent inhibitors of aldosterone synthase (2005), J. Med. Chem., 48, 1796-1805.
[Ulmschneider 2006] Ulmschneider, S.; Negri, M.; Voets, M.; Hartmann, R.W. Development and evaluation of a pharmacophore model for inhibitors of aldosterone synthase (CYP11B2) (2006), Bioorg. Med. Chem. Lett., 16, 25-30.
[Lajer 2006] Lajer, M.; Schjoedt, K.J.; Jacobsen, P.; Tarnow, L.; Parving, H.H. Aldosterone synthase (CYP11B2) -344T/C polymorphism is not associated with the initiation and progression of diabetic nephropathy in Caucasian Type 1 diabetic patients (2006), Diabet. Med., 23, 675-680.
[Lin 2006] Lin, T.C.; Chien, S.C.; Hsu, P.C.; Li, L.A. Mechanistic study of polychlorinated biphenyl 126-induced CYP11B1 and CYP11B2 up-regulation (2006), Endocrinology, 147, 1536-1544.
[Kuribayashi 2005] Kuribayashi, I.; Nomoto, S.; Massa, G.; Oostdijk, W.; Wit, J.M.; Wolffenbuttel, B.H.; Shizuta, Y.; Honke, K. Steroid 11-beta-hydroxylase deficiency caused by compound heterozygosity for a novel mutation, p.G314R, in one CYP11B1 allele, and a chimeric CYP11B2/CYP11B1 in the other allele (2005), Horm. Res., 63, 284-293.
[Peters 2007] Peters, C.J.; Nugent, T.; Perry, L.A.; Davies, K.; Morel, Y.; Drake, W.M.; Savage, M.O.; Johnston, L.B. Cosegregation of a novel homozygous CYP11B1 mutation with the phenotype of non-classical congenital adrenal hyperplasia in a consanguineous family (2007), Horm. Res., 67, 189-193.
[Barr 2006] Barr, M.; MacKenzie, S.M.; Friel, E.C.; Holloway, C.D.; Wilkinson, D.M.; Brain, N.J.; Ingram, M.C.; Fraser, R.; Brown, M.; Samani, N.J.; Caulfield, M.; Munroe, P.B.; Farrall, M.; Webster, J.; Clayton, D.; Dominiczak, A.F.; Connell, J.M.; Davies, E. Polymorphic variation in the 11beta-hydroxylase gene associates with reduced 11-hydroxylase efficiency (2006), Hypertension, 49, 113-119.
[Keavney 2005] Keavney, B.; Mayosi, B.; Gaukrodger, N.; Imrie, H.; Baker, M.; Fraser, R.; Ingram, M.; Watkins, H.; Farrall, M.; Davies, E.; Connell, J. Genetic variation at the locus encompassing 11-beta hydroxylase and aldosterone synthase accounts for heritability in cortisol precursor (11-deoxycortisol) urinary metabolite excretion (2005), J. Clin. Endocrinol. Metab., 90, 1072-1077.
[Ganapathipillai 2005] Ganapathipillai, S.; Laval, G.; Hoffmann, I.S.; Castejon, A.M.; Nicod, J.; Dick, B.; Frey, F.J.; Frey, B.M.; Cubeddu, L.X.; Ferrari, P. CYP11B2-CYP11B1 haplotypes associated with decreased 11beta-hydroxylase activity (2005), J. Clin. Endocrinol. Metab., 90, 1220-1225.
[Krone 2005] Krone, N.; Riepe, F.G.; Goetze, D.; Korsch, E.; Rister, M.; Commentz, J.; Partsch, C.J.; Groetzinger, J.; Peter, M.; Sippell, W.G. Congenital adrenal hyperplasia due to 11-hydroxylase deficiency: functional characterization of two novel point mutations and a three-base pair deletion in the CYP11B1 gene (2005), J. Clin. Endocrinol. Metab., 90, 3724-3730.
[Paperna 2005] Paperna, T.; Gershoni-Baruch, R.; Badarneh, K.; Kasinetz, L.; Hochberg, Z. Mutations in CYP11B1 and congenital adrenal hyperplasia in Moroccan Jews (2005), J. Clin. Endocrinol. Metab., 90, 5463-5465.
[Imrie 2006] Imrie, H.; Freel, M.; Mayosi, B.M.; Davies, E.; Fraser, R.; Ingram, M.; Cordell, H.J.; Farrall, M.; Avery, P.J.; Watkins, H.; Keavney, B.; Connell, J.M. Association between aldosterone production and variation in the 11beta-hydroxylase (CYP11B1) gene (2006), J. Clin. Endocrinol. Metab., 91, 5051-5056.
[Voets 2006] Voets, M.; Antes, I.; Scherer, C.; Mueller-Vieira, U.; Biemel, K.; Marchais-Oberwinkler, S.; Hartmann, R.W. Synthesis and evaluation of heteroaryl-substituted dihydronaphthalenes and indenes: potent and selective inhibitors of aldosterone synthase (CYP11B2) for the treatment of congestive heart failure and myocardial fibrosis (2006), J. Med. Chem., 49, 2222-2231.
[Mueller-Vieira 2005] Mueller-Vieira, U.; Angotti, M.; Hartmann, R.W. The adrenocortical tumor cell line NCI-H295R as an in vitro screening system for the evaluation of CYP11B2 (aldosterone synthase) and CYP11B1 (steroid-11beta-hydroxylase) inhibitors (2005), J. Steroid Biochem. Mol. Biol., 96, 259-270.
[Freel 2008] Freel, E.M.; Ingram, M.; Wallace, A.M.; White, A.; Fraser, R.; Davies, E.; Connell, J.M. Effect of variation in CYP11B1 and CYP11B2 on corticosteroid phenotype and hypothalamic-pituitary-adrenal axis activity in hypertensive and normotensive subjects (2008), Clin. Endocrinol. (Oxf.), 68, 700-706.
[Zoellner 2008] Zoellner, A.; Kagawa, N.; Waterman, M.R.; Nonaka, Y.; Takio, K.; Shiro, Y.; Hannemann, F.; Bernhardt, R. Purification and functional characterization of human 11beta hydroxylase expressed in Escherichia coli (2008), FEBS J., 275, 799-810.
[Simm 2007] Simm, P.J.; Zacharin, M.R. Successful pregnancy in a patient with severe 11-beta-hydroxylase deficiency and novel mutations in CYP11B1 gene (2007), Horm. Res., 68, 294-297.
[Peter 2008] Peter, M.; Janzen, N.; Sander, S.; Korsch, E.; Riepe, F.G.; Sander, J. A case of 11beta-hydroxylase deficiency detected in a newborn screening program by second-tier LC-MS/MS (2008), Horm. Res., 69, 253-256.
[Riedl 2008] Riedl, S.; Nguyen, H.H.; Clausmeyer, S.; Schulze, E.; Waldhauser, F.; Bernhardt, R. A homozygous L299P mutation in the CYP11B1 gene leads to complete virilization in 46,XX individuals with 11-beta-hydroxylase deficiency (2008), Horm. Res., 70, 145-149.
[Cingoez 2007] Cingoez, S.; Ozkan, B.; Doeneray, H.; Sakizli, M. Familial pericentric inversion chromosome 3 and R448C mutation of CYP11B1 gene in Turkish kindred with 11beta-hydroxylase deficiency (2007), J. Endocrinol. Invest., 30, 285-291.
[Tonetto-Fernandes 2008] Tonetto-Fernandes, V.; Lemos-Marini, S.H.; De Mello, M.P.; Ribeiro-Neto, L.M.; Kater, C.E. 21-hydroxylase deficiency transiently mimicking combined 21- and 11beta-hydroxylase deficiency (2008), J. Pediatr. Endocrinol. Metab., 21, 487-494.
[Atabek 2008] Atabek, M.E.; Pirgon, O.; Sert, A. Hypokalemic rhabdomyolysis in a child with 11-hydroxylase deficiency (2008), J. Pediatr. Endocrinol. Metab., 21, 93-96.
[Nimkarn 2008] Nimkarn, S.; New, M.I. Steroid 11beta-hydroxylase deficiency congenital adrenal hyperplasia (2008), Trends Endocrinol. Metab., 19, 96-99.
[Zhao 2008] Zhao, L.Q.; Han, S.; Tian, H.M. Progress in molecular-genetic studies on congenital adrenal hyperplasia due to 11beta-hydroxylase deficiency (2008), World J. Pediatr., 4, 85-90.
[LaSala 2009] LaSala, D.; Shibanaka, Y.; Jeng, A.Y. Coexpression of CYP11B2 or CYP11B1 with adrenodoxin and adrenodoxin reductase for assessing the potency and selectivity of aldosterone synthase inhibitors (2009), Anal. Biochem., 394, 56-61.
[Adams 2010] Adams, C.M.; Hu, C.W.; Jeng, A.Y.; Karki, R.; Ksander, G.; Lasala, D.; Leung-Chu, J.; Liang, G.; Liu, Q.; Meredith, E.; Rao, C.; Rigel, D.F.; Shi, J.; Smith, S.; Springer, C.; Zhang, C. The discovery of potent inhibitors of aldosterone synthase that exhibit selectivity over 11-beta-hydroxylase (2010), Bioorg. Med. Chem. Lett., 20, 4324-4327.
[Zimmer 2011] Zimmer, C.; Hafner, M.; Zender, M.; Ammann, D.; Hartmann, R.W.; Vock, C.A. N-(Pyridin-3-yl)benzamides as selective inhibitors of human aldosterone synthase (CYP11B2) (2011), Bioorg. Med. Chem. Lett., 21, 186-190.
[Parajes 2010] Parajes, S.; Loidi, L.; Reisch, N.; Dhir, V.; Rose, I.T.; Hampel, R.; Quinkler, M.; Conway, G.S.; Castro-Feijoo, L.; Araujo-Vilar, D.; Pombo, M.; Dominguez, F.; Williams, E.L.; Cole, T.R.; Kirk, J.M.; Kaminsky, E.; Rumsby, G.; Arlt, W.; Krone, N. Functional consequences of seven novel mutations in the CYP11B1 gene: four mutations associated with nonclassic and three mutations causing classic 11beta-hydroxylase deficiency (2010), J. Clin. Endocrinol. Metab., 95, 779-788.
[Roumen 2010] Roumen, L.; Peeters, J.W.; Emmen, J.M.; Beugels, I.P.; Custers, E.M.; de Gooyer, M.; Plate, R.; Pieterse, K.; Hilbers, P.A.; Smits, J.F.; Vekemans, J.A.; Leysen, D.; Ottenheijm, H.C.; Janssen, H.M.; Hermans, J.J. Synthesis, biological evaluation, and molecular modeling of 1-benzyl-1H-imidazoles as selective inhibitors of aldosterone synthase (CYP11B2) (2010), J. Med. Chem., 53, 1712-1725.
[Lucas 2011] Lucas, S.; Negri, M.; Heim, R.; Zimmer, C.; Hartmann, R.W. Fine-tuning the selectivity of aldosterone synthase inhibitors: structure-activity and structure-selectivity insights from studies of heteroaryl substituted 1,2,5,6-tetrahydropyrrolo[3,2,1-ij]quinolin-4-one derivatives (2011), J. Med. Chem., 54, 2307-2319.
[Saha 2012] Saha, S.; Bornstein, S.R.; Graessler, J.; Kopprasch, S. Very-low-density lipoprotein mediates transcriptional regulation of aldosterone synthase in human adrenocortical cells through multiple signaling pathways (2012), Cell Tissue Res., 348, 71-80.
[Hobler 2012] Hobler, A.; Kagawa, N.; Hutter, M.C.; Hartmann, M.F.; Wudy, S.A.; Hannemann, F.; Bernhardt, R. Human aldosterone synthase: recombinant expression in E. coli and purification enables a detailed biochemical analysis of the protein on the molecular level (2012), J. Steroid Biochem. Mol. Biol., 132, 57-65.
[Strushkevich 2013] Strushkevich, N.; Gilep, A.A.; Shen, L.; Arrowsmith, C.H.; Edwards, A.M.; Usanov, S.A.; Park, H.W. Structural insights into aldosterone synthase substrate specificity and targeted inhibition (2013), Mol. Endocrinol., 27, 315-324.
[Adams 2012] Adams, B.P.; Bose, H.S. Alteration in accumulated aldosterone synthesis as a result of N-terminal cleavage of aldosterone synthase (2012), Mol. Pharmacol., 81, 465-474.
[Vecchiola 2013] Vecchiola, A.; Lagos, C.F.; Fuentes, C.A.; Allende, F.; Campino, C.; Valdivia, C.; Tapia-Castillo, A.; Ogishima, T.; Mukai, K.; Owen, G.; Solari, S.; Carvajal, C.A.; Fardella, C.E. Different effects of progesterone and estradiol on chimeric and wild type aldosterone synthase in vitro (2013), Reprod. Biol. Endocrinol., 11, 76.
[Neunzig 2017] Neunzig, J.; Khatri, Y.; Bernhardt, R. The impact of the clinical CYP11B2 mutation V386A strongly depends on the enzymes genetic background (2017), Endocr. J., 64, 457-461 .
[van Rooyen 2018] van Rooyen, D.; Gent, R.; Barnard, L.; Swart, A.C. The in vitro metabolism of 11beta-hydroxyprogesterone and 11-ketoprogesterone to 11-ketodihydrotestosterone in the backdoor pathway (2018), J. Steroid Biochem. Mol. Biol., 178, 203-212 .
[Akram 2019] Akram, M.; Patt, M.; Kaserer, T.; Temml, V.; Waratchareeyakul, W.; Kratschmar, D.V.; Haupenthal, J.; Hartmann, R.W.; Odermatt, A.; Schuster, D. Identification of the fungicide epoxiconazole by virtual screening and biological assessment as inhibitor of human 11beta-hydroxylase and aldosterone synthase (2019), J. Steroid Biochem. Mol. Biol., 192, 105358.